# COVID-19 Causal Network (part 4 of 6)
Organism: Homo sapiens
SIGNOR pathway: SIGNOR-CCNView

Causal relations, from stimulus to outcome:
ERK1/2 (protein family) up-regulates Proliferation (phenotype) (indirect).
  Evidence (PMID 11602185; Homo sapiens, monocyte, skeletal muscle): The GM-CSF promoted cell survival and proliferation correlated with MEK-1 dependent ERK1/2, Elk-1 and CREB phosphorylation and Egr-1, c-Fos expression as well as with increased STAT-5, AP-1, c-Myb and NF-kappaB DNA-binding.
  Evidence (PMID 24743741; Homo sapiens): Activation of PDGFRα stimulates proliferation of PDGFRα(+) cells through PI3K-Akt and MEK2-MAPK signaling pathways, and aberrant accumulation of PDGFRα(+) cells was conspicuous in muscles of patients with both genetic and non-genetic muscle diseases.
  Evidence (PMID 20219869; Mus musculus): Furthermore, stimulation of myoblasts with CCL2, CCL3, or CCL4 was sufficient to induce phosphorylation and activation of ERK1/2. This outcome may be functionally important because ERK1/2 activation is a component of the pathway through which many mitogenic growth factors can stimulate cell proliferation.
  Evidence (PMID 19819937; Homo sapiens): In addition to the JAK2–STAT5 pathway, the Ras GTPase–extracellular signal-regulated kinase (Ras–ERK) pathway has also been implicated in signaling of IL-5 and is important for IL-5-dependent cell survival, proliferation and differentiation of eosinophils.
  Evidence (PMID 20219869; Homo sapiens, skeletal muscle): ERK1/2 activation is a component of the pathway through which many mitogenic growth factors can stimulate cell proliferation

ERK1/2 (protein family) down-regulates RAF1 by phosphorylation at Ser301 (SSSPNNLsPTGWSQP).
  Evidence (PMID 9922370; Homo sapiens): Mapkerk1/2 is also able to phopshorylate the egf receptor, the ras exchange factor sos, mkkkraf1, and mkkmek1. The phosphorylation of each of these proteins by mapkerk1/2 is believed to reduce their catalytic activity
  Evidence (PMID 16407412; Homo sapiens): Using mass spectrometry, we identified raf-1 phosphorylation on three sp motif sites: s289/s296/s301. These sites were phosphorylated by extracellular signal-regulated kinase (erk)-1 in vitro, and their phosphorylation in vivo was dependent on endogenous erk activity. Functionally, erk-1 expression sustains raf-1 activation in a manner dependent on raf-1 phosphorylation on the identified sites, and s289/296/301a substitution markedly decreases the in vivo activity of raf-1 s259a.

ERK1/2 (protein family) stabilizes BCL2 by phosphorylation at Ser70 (RDPVARTsPLQTPAA), Ser87 (AAAGPALsPVPPVVH), Thr56 (FSSQPGHtPHPAASR), Thr74 (ARTSPLQtPAAPGAA).
  Evidence (PMID 10677502; Chlorocebus aethiops, COS cell): Erk1 and erk2 directly phosphorylate bcl2 exclusively at ser-70.
  Evidence (PMID 10669763; Homo sapiens, HeLa cell): The results of this study reveal the following novel findings: destruction of the three putative MAP kinase sites at positions 56, 74, and 87 results in ubiquitination and subsequent degradation of the protein. Progressive inactivation of these MAP kinase sites revealed that Bcl-2 stability is mainly regulated by phosphorylation at Thr74 and Ser87, with Ser87 phosphorylation playing a predominant role. TNF-α or the MAP kinase-specific inhibitor PD98059 diminishes Ser87 phosphorylation of Bcl-2 in vivo, while activated ERK2 induces phosphorylation of Bcl-2 in vivo and in vitro.
  Evidence (PMID 10669763; Homo sapiens): The results of this study reveal the following novel findings: destruction of the three putative MAP kinase sites at positions 56, 74, and 87 results in ubiquitination and subsequent degradation of the protein. Progressive inactivation of these MAP kinase sites revealed that Bcl-2 stability is mainly regulated by phosphorylation at Thr74 and Ser87.

ERK1/2 (protein family) destabilizes EP300 by phosphorylation at Ser2039 (GLGQVGIsPLKPGTV), Ser1038 (STSATQSsPAPGQSK).
  Evidence (PMID 24530506; Homo sapiens, lung cancer cell): In this study, we found that p300 was highly phosphorylated and its level was decreased during mitosis and tumorigenesis. In vitro and in vivo experiments aimed showed that cyclin-dependent kinase 1 (CDK1) and ERK1/2 phosphorylated p300 on Ser1038 and Ser2039. Mutations of Ser1038 and Ser2039 increased p300 protein stability and levels.

ERK1/2 (protein family) down-regulates SOS1 by phosphorylation at Ser1193 (QPTSKAYsPRYSISD), Ser1178 (IMSKHLDsPPAIPPR).
  Evidence (PMID 20724475; Homo sapiens): ERK activation was sufficient for the SOS1 phosphorylation and resulting inhibition of EGF-induced Ras activation. This result also showed that SOS1 could be phosphorylated by ERK in the absence of association with EGFR at the plasma membrane, which is a phosphotyrosine-dependent process.

ERK1/2 (protein family) up-regulates Fibrosis (phenotype) (indirect).
  Evidence (PMID 18483217; Homo sapiens): PDGF signaling has been implicated in several fibrotic conditions and is assumed to play a role in driving proliferation of cells with a myofibroblast phenotype.

ERK1/2 (protein family) down-regulates the activity of RAF1 by phosphorylation at Ser296 (SPSALSSsPNNLSPT), Ser289 (RSHSESAsPSALSSS).
  Evidence (PMID 15664191; Mus musculus): Here, we identify six residues of Raf-1 (S29, S43, S289, S296, S301, and S642) that become hyperphosphorylated in a manner coincident with Raf-1 inactivation.   Five of the identified sites are proline-directed targets of activated ERK, and phosphorylation of all six sites requires MEK signaling, indicating a negative feedback mechanism. Hyperphosphorylation of these six sites inhibits the Ras/Raf-1 interaction and desensitizes Raf-1 to additional stimuli. FLAG-Raf-1 phosphorylated by activated ERK2

ERK1/2 (protein family) up-regulates ATF2 by phosphorylation at Thr69 (SVIVADQtPTPTRFL).
  Evidence (PMID 20068231; Homo sapiens): Phosphorylation of thr-69 by mapk14 and mapk11, and at thr-71 by mapk1/erk2, mapk3/erk1, mapk11, mapk12 and mapk14 in response to external stimulus like insulin causes increased transcriptional activity.

JNK (protein family: MAPK8, MAPK9, MAPK10) up-regulates the activity of AP1 (complex) by binding.
  Evidence (PMID 24315690; Homo sapiens): In addition to the possible regulation of the transcription factor c-Jun by phosphorylation via the c-Jun N-terminal kinase (JNK) or the kinases ERK1, ERK2 and GSK3β, further signaling pathways lead to an up-regulation of c-Jun protein and thus AP-1 activity

JNK (protein family) up-regulates BCL2L11 by phosphorylation at Ser104 (FSFDTDRsPAPMSCD), Thr116 (SCDKSTQtPSPPCQA), Ser118 (DKSTQTPsPPCQAFN).
  Evidence (PMID 12591950; Homo sapiens): Biml (bim long) was induced and phosphorylated parallel to jnk activitythese data demonstrate that biml is phosphorylated in vivo on thr-56 and that jnk also phosphorylates biml on at least one serine residue (ser-44 and/or ser-58)

JNK (protein family) up-regulates Apoptosis (phenotype) (indirect).
  Evidence (PMID 18931691; Homo sapiens): JNKs activate apoptotic signaling by the upregulation pro-apoptotic genes via the transactivation of specific transcription factors or by directly modulating the activities of mitochondrial pro- and anti-apoptotic proteins through distinct phosphorylation events.

JNK (protein family) down-regulates BCL2L1 by phosphorylation at Ser62 (PSWHLADsPAVNGAT), Thr47 (GTESEMEtPSAINGN), Thr115 (LTSQLHItPGTAYQS).
  Evidence (PMID 12633850; Homo sapiens, prostate gland cancer cell): We have identified that serine 62 is the necessary site for taxol- or 2-me-induced bcl-xl phosphorylation in summary, our studies suggest that the phosphorylation of bcl-xl by stress response kinase signaling might oppose the anti-apoptotic function of bcl-xl
  Evidence (PMID 10617621; Homo sapiens): Sapk phosphorylates bcl-x(l) on threonine 47 (thr-47) and threonine 115 (thr-115) in vitro and in vivo. In contrast to wild-type bcl-x(l), a mutant bcl-x(l) with the two threonines substituted by alanines (ala-47, ala-115) is a more potent inhibitor of ionizing radiation-induced apoptosis

JNK (protein family) up-regulates the activity of SMAD3 by phosphorylation.
  Evidence (PMID 10601313; Homo sapiens, Mv1Lu cell): JNK-mediated phosphorylation of Smad3 outside the -SSXS motif enhances Smad3 nuclear translocation and potentiates transcriptional activation independent of Smad3 phosphorylation by T_RI.

JNK (protein family) up-regulates ATF2 by phosphorylation at Thr69 (SVIVADQtPTPTRFL), Thr71 (IVADQTPtPTRFLKN).
  Evidence (PMID 15916964; Homo sapiens): Phosphorylation of atf2 by jnk/p38 on thr69/71 is prerequisite to its transcriptional activities

JNK (protein family) up-regulates the activity of BCL2 by phosphorylation at Ser70 (RDPVARTsPLQTPAA).
  Evidence (PMID 11323415; in vitro): JNK1 directly phosphorylates Bcl2 at Ser70 in vitro and co-localizes with Bcl2 in mitochondrial membranes in vivo.

JNK (protein family) up-regulates BAX (indirect).
  Evidence (PMID 15071501; Homo sapiens; inferred from 70% family members): Demonstrate that jnk-mediated phosphorylation of 14-3-3 induces the release of bax from 14-3-3 and triggers its translocation to the mitochondria; these results strongly indicate that jnk regulates the activity of bax by phosphorylating 14-3-3 proteins.

p38 (protein family: MAPK13, MAPK12, MAPK11, MAPK14) destabilizes BCL2L11 by phosphorylation at Ser69 (GPLAPPAsPGPFATR).
  Evidence (PMID 15486195; Rattus norvegicus): Ser69 can also be phosphorylated by JNK and p38MAPK at least in vitro. Phosphorylation of BimEL on Ser69 promotes its ubiquitination.

p38 (protein family) up-regulates ATF2 by phosphorylation.
  Evidence (PMID 10085140; Homo sapiens; inferred from 70% family members): Our results indicate that atf-2 not only directly binds to smad3/4 hetero-oligomers but also that atf-2 is phosphorylated by tgf-beta signaling via tak1 and p38. The two pathways, smad and tak1, synergistically enhance the activity of atf-2 which acts as their common nuclear target

p38 (protein family) up-regulates the activity of DDIT3 by phosphorylation.
  Evidence (PMID 8650547; in vitro): Stress-Induced Phosphorylation and Activation of the Transcription Factor CHOP (GADD153) by p38 MAP Kinase

p38 (protein family) down-regulates the activity of BCL2 by phosphorylation at Ser87 (AAAGPALsPVPPVVH).
  Evidence (PMID 19336399; Homo sapiens): The protein's reduced antiapoptotic capacity was related to phosphorylation of its threonine 56 and serine 87 residues by virally activated p38mapk

TLRs (protein family: TLR4, TLR3, TLR5, TLR2, TLR1, TLR10, TLR9, TLR8, TLR7, TLR6) up-regulates the activity of TLRs (protein family) by binding.
  Evidence (PMID 24352680; Homo sapiens): Upon activation, tlrs hetero- or homodimerize inducing the recruitment of adaptor proteins via the cytoplasmic tir domain

TLRs (protein family) up-regulates Immune_response (phenotype) (indirect).
  Evidence (PMID 20404851; Homo sapiens): The negative regulation of TLR-induced responses is important for sup- pressing inflammation and deleterious immune responses.

TLRs (protein family) up-regulates the activity of MYD88 by binding.
  Evidence (PMID 22664090; Mus musculus): To initiate the innate immune response, Toll-like receptors (TLRs) associate with cytoplasmic adaptor proteins through TIR (Toll/interleukin-1 receptor) domain interactions. The four principal signaling adaptor proteins include MyD88, MAL, TRIF and TRAM, and the fifth protein SARM, involved in negative regulation of TLR pathways, is usually considered a part of the TIR domain-containing adaptor protein group

TLRs (protein family) up-regulates the activity of TICAM1 by binding.
  Evidence (PMID 22664090; Mus musculus): To initiate the innate immune response, Toll-like receptors (TLRs) associate with cytoplasmic adaptor proteins through TIR (Toll/interleukin-1 receptor) domain interactions. The four principal signaling adaptor proteins include MyD88, MAL, TRIF and TRAM, and the fifth protein SARM, involved in negative regulation of TLR pathways, is usually considered a part of the TIR domain-containing adaptor protein group

AKT (protein family: AKT1, AKT2, AKT3) down-regulates Apoptosis (phenotype) (indirect).
  Evidence (PMID 14663477; in vitro): Multiple studies supporting the role of Akt in apoptosis suppression have connected Akt to cell death regulation either by demonstrating its downregulation following pro-apoptotic insults, or by using gene-transfer experiments that transduce both activated, anti-apoptotic and inactive, pro-apoptotic mutants of Akt.

AKT (protein family) down-regulates MAP2K4 by phosphorylation at Ser80 (IERLRTHsIESSGKL).
  Evidence (PMID 11707464; Homo sapiens, HEK-293 cell): Akt phosphorylated sek1 on serine 78.

AKT (protein family) down-regulates SMAD3 by binding.
  Evidence (PMID 15048128; Homo sapiens): Pkb inhibits smad3 by preventing its phosphorylation, binding to smad4 and nuclear translocation. [...] Regulation of smad3 by pkb occurs through a kinase-activity-independent mechanism, resulting in a decrease in smad3-mediated transcription and protection of cells against tgf-beta-induced apoptosis.

AKT (protein family) down-regulates the activity of MAP2K4 by phosphorylation at Ser80 (IERLRTHsIESSGKL).
  Evidence (PMID 11707464; Homo sapiens, HEK-293T cell): Akt (Protein Kinase B) Negatively Regulates SEK1 by Means of Protein Phosphorylation. In vitro and in vivo (32)P labeling indicated that Akt phosphorylated SEK1 on serine 78. The SEK1 mutant SEK1(S78A) was resistant to Akt-induced inhibition.

AKT (protein family) down-regulates the activity of BCL2L11 by phosphorylation at Ser87 (FIFMRRSsLLSRSSS).
  Evidence (PMID 16282323; Homo sapiens): Recombinant Akt could directly phosphorylate a GST-Bim(EL) fusion protein and identified the Akt phosphorylation site in the Bim(EL) domain as Ser(87). Further, we demonstrated that cytokine stimulation promotes Bim(EL) binding to 14-3-3 proteins. Finally, we show that mutation of Ser(87) dramatically increases the apoptotic potency of Bim(EL).

AKT (protein family) down-regulates FAS (indirect).
  Evidence (PMID 15004527; Homo sapiens): Akt may serve to stimulate certain proteins (e.g., Ikk) involved in the prevention of apoptosis such as nf-kb as well as repress other proteins normally involved in the induction of apoptosis such as the forkhead transcription factors (fkhr, now know as foxo3), creb, glycogen synthetase-3 kinase-beta (gsk-3beta), fas, caspase-9 and cell cycle inhibitors such as p27

AKT (protein family) down-regulates the activity of CASP9 by phosphorylation at Ser196 (KLRRRFSsLHFMVEV).
  Evidence (PMID 10529400; Homo sapiens, neuron): Akt phosphorylation site found in human caspase-9 is absent in mouse caspase-9BAD phosphorylation by Akt is an essential step for growth factor-mediated inhibition of caspase activation
  Evidence (PMID 9812896; in vitro): Akt phosphorylated recombinant Casp9 in vitro on serine-196 and inhibited its protease activity.

AKT (protein family) up-regulates IKK-complex (complex) by phosphorylation.
  Evidence (PMID 19609947; Homo sapiens, thymoma cell): Although there are likely to be multiple levels of crosstalk between the pi3k-akt and nf-kb pathways, one mechanism has been attributed to direct phosphorylation of the amino acid residue t23 on ikb kinase alfa (ikkalfa) by akt, thereby leading to activation of this kinase upstream of nf-kb akt mediates ikkalpha phosphorylation at threonine 23 akt transiently associates in vivo with ikk and induces ikk activation. Akt mediates ikkalfa phosphorylation at threonine 23.Akt phosphorylates ikkalpha on t23, and this phosphorylation event is a prerequisite for the phosphorylation of p65 at s534 by ikkalpha and beta

AKT (protein family) up-regulates EP300 by phosphorylation at Ser1834 (MLRRRMAsMQRTGVV); target in P300/PCAF.
  Evidence (PMID 16926151; Homo sapiens): We find that suberoylanilide hydroxamic acid stimulates akt activity, which is required to phosphorylate p300 at ser(1834). Akt-mediated phosphorylation of p300 dramatically increases its acetyltransferase activity
  Evidence (PMID 17964260; Homo sapiens): Akt1 and 2 promote the association of myod with p300 and pcaf acetyltransferases, via direct phosphorylation of p300.

AKT (protein family) down-regulates the activity of BAD by phosphorylation at Ser99 (PFRGRSRsAPPNLWA), Ser75 (EIRSRHSsYPAGTED), Ser118 (GRELRRMsDEFVDSF).
  Evidence (PMID 9346240; Homo sapiens, neuron): Experiments in this study reveal that akt phosphorylates bad both in vitro and in vivo and that akt-mediated phosphorylation of bad effectively blocks bad induced cell death.[...] In addition, these findings implicate a particular phosphorylation site on bad, serine 136, in the suppression of bad-mediated death by akt.[...]The Phosphorylation of bad may lead to the prevention of cell death via a mechanism that involves the selective association of the phosphorylated forms of bad with 14-3-3 protein isoforms. Akt phosphorylates bad in vitro and in vivo we show that growth factor activation of the pi3'k/akt signaling pathway culminates in the phosphorylation of the bcl-2 family member bad, thereby suppressing apoptosis and promoting cell survival. Akt phosphorylates bad in vitro and in vivo erbb-mediated phosphorylation of bad by akt promotes survival by blocking the interaction of this pro-apoptotic molecule with bcl-2 and bcl-x proteins
  Evidence (PMID 9381178; Homo sapiens, HEK-293 cell): Active Akt induced a significant increase in BAD phosphorylation. mutant BAD with alanine substitutions at Ser112 and Ser136 was not phosphorylated by active Akt . phosphorylation of BAD by Akt will preclude its binding to membrane-anchored Bcl-xL, leading to increased cell survival.

AKT (protein family) up-regulates Proliferation (phenotype) (indirect).
  Evidence (PMID 24743741; Homo sapiens): Activation of PDGFRα stimulates proliferation of PDGFRα(+) cells through PI3K-Akt and MEK2-MAPK signaling pathways, and aberrant accumulation of PDGFRα(+) cells was conspicuous in muscles of patients with both genetic and non-genetic muscle diseases.
  Evidence (PMID 16982699; Mus musculus): Protein kinase B (PKB/Akt) is an important modulator of insulin signaling, cell proliferation, and survival. Using small interfering RNA duplexes in nontransformed mammalian cells, we show that only Akt1 is essential for cell proliferation

AKT (protein family) down-regulates RAF1 by phosphorylation at Ser259 (SQRQRSTsTPNVHMV).
  Evidence (PMID 16854453; Homo sapiens, breast cancer cell, prostate gland cancer cell): Akt and protein kinase a (pka) phosphorylate s259 on raf-1 and inhibit its activity.
  Evidence (PMID 10576741; Homo sapiens, myoblast, muscle, myotube): The stage-specific inhibitory action of Akt correlated with its stage-specific ability to form a complex with Raf, suggesting the existence of differentially expressed mediators of an inhibitory Akt-Raf complex.
  Evidence (PMID 14967450; Homo sapiens): Akt negatively regulates the raf and gsk-3 kinases and the cell cycle regulatory transcription factor fkhr.

AKT (protein family) up-regulates the activity of CREB1 by phosphorylation at Ser119 (EILSRRPsYRKILND).
  Evidence (PMID 9829964; Homo sapiens): The nuclear factor CREB stimulates the expression of cellular genes following its protein kinase A-mediated phosphorylation at Ser-133. Ser-133 phosphorylation, in turn, activates target gene expression by promoting recruitment of the co-activator CBP.  When overexpressed in serum-stimulated cells, Akt/PKB potently induced Ser-133 phosphorylation of CREB and promoted recruitment of CBP.
  Evidence (PMID 9829964; Homo sapiens, HEK-293 cell): When overexpressed in serum-stimulated cells, Akt/PKB potently induced Ser-133 phosphorylation of CREB and promoted recruitment of CBP. Correspondingly, Akt/PKB stimulated target gene expression via CREB in a phospho(Ser-133)-dependent manner.

AKT (protein family) up-regulates PRKACA (indirect).
  Evidence (PMID 16537363; Homo sapiens, neuron): Indicating that akt positively regulates shh signaling by controlling pka-mediated gli inactivation.

AKT (protein family) down-regulates the activity of BAX by phosphorylation at Ser184 (VAGVLTAsLTIWKKM).
  Evidence (PMID 14766748; Homo sapiens, polymorphonuclear neutrophil): Phosphorylation of Bax Ser184 by Akt regulates its activity and apoptosis in neutrophilsWe suggest that Bax is regulated by phosphorylation of Ser(184) in an Akt-dependent manner and that phosphorylation inhibits Bax effects on the mitochondria by maintaining the protein in the cytoplasm, heterodimerized with antiapoptotic Bcl-2 family members

Interferon-type-I (protein family: IFNA1, IFNA2, IFNA10, IFNA7, IFNA21, IFNA5, IFNA14, IFNA17, IFNB1, IFNW1, IFNA6, IFNA4, IFNA16, IFNA8, IFNK) up-regulates the activity of IFNAR (complex) by binding.
  Evidence (PMID 11278538; Homo sapiens): Interferons have antiviral, antigrowth and immunomodulatory effects. The human type I interferons, IFN-alpha, IFN-beta, and IFN-omega, induce somewhat different cellular effects but act through a common receptor complex, IFNAR, composed of subunits IFNAR-1 and IFNAR-2. Human IFNAR-2 binds all type I IFNs but with lower affinity and different specificity than the IFNAR complex. Human IFNAR-1 has low intrinsic binding of human IFNs but strongly affects the affinity and differential ligand specificity of the IFNAR complex.

Interferon-type-I (protein family) increases the expression of IFITMs (protein family) by transcriptional regulation (indirect).
  Evidence (PMID 25599080; Homo sapiens): The IFITM (interferon-induced transmembrane) proteins comprise a family of interferon-induced antiviral cell-intrinsic restriction factors with high constitutive expression in many cells, including barrier epithelial cells. As their names imply, the expression of human IFITM1, IFITM2, and IFITM3 is also strongly upregulated by both type I and type II interferons

Viral_dsRNA (stimulus) up-regulates the activity of G3BP1 by binding.
  Evidence (PMID 30804210): The RGG domain of G3BP1 could mediate the direct binding of HCV-dsRNA and poly(IC)

Viral_dsRNA (stimulus) up-regulates DDX58.
  Evidence (PMID 19052324; Homo sapiens): Initially, RIG-I and MDA5 sense dsRNA in the cytoplasm, produced as a by-product of RNA virus replication.Once one or both of these sensors are activated, they interact with a mitochondrial membrane protein called MAVS (mitochondrial antiviral) (also called IPS1, Cardif, and VISA). They signal to the mitochondrial membrane protein MAVS, which in turn activates the kinases TBK1 and IKKɛ.

Viral_dsRNA (stimulus) up-regulates IFIH1.
  Evidence (PMID 19052324; Homo sapiens): Initially, RIG-I and MDA5 sense dsRNA in the cytoplasm, produced as a by-product of RNA virus replication.Once one or both of these sensors are activated, they interact with a mitochondrial membrane protein called MAVS (mitochondrial antiviral) (also called IPS1, Cardif, and VISA). They signal to the mitochondrial membrane protein MAVS, which in turn activates the kinases TBK1 and IKKɛ.

Viral_dsRNA (stimulus) up-regulates EIF2AK2 (indirect).
  Evidence (PMID 31226023; Homo sapiens): PKR is an interferon-stimulated gene (ISG) activated by binding of double-stranded RNA (dsRNA), a common intermediate during the replication of DNA and RNA viruses.

Viral_dsRNA (stimulus) up-regulates DDX1 (indirect).
  Evidence (PMID 21703541; Mus musculus): We demonstrated here that DDX1-DDX21-DHX36 represents a dsRNA sensor that uses the adaptor molecule TRIF to activate the NF-κB pathway and type I IFN responses in dendritic cells. Our study suggests that the DDX1-DDX21-DHX36 complex represents this missing poly I:C sensor, which uses DDX1 to bind poly I:C and uses DDX21 and DXH36 to bind TRIF. Poly I:C is a synthetic form of RNA that mimics double-stranded viral RNA.

APAF1 (Apoptotic protease-activating factor 1) up-regulates the activity of CASP9 by binding.
  Evidence (PMID 15829969; Homo sapiens): During apoptosis, Apaf-1 binds to cytochrome c and in the presence of ATP/dATP forms an apoptosome, leading to the recruitment and activation of the initiator caspase, caspase-9 .
  Evidence (PMID 9390557; Homo sapiens, HeLa cell): Caspase-9 and Apaf-1 bind to each other via their respective NH2-terminal CED-3 homologous domains in the presence of cytochrome c and dATP, an event that leads to caspase-9 activation.

APAF1 up-regulates CASP9 by binding.
  Evidence (PMID 9390557; Homo sapiens): During apoptosis, apaf-1 binds to cytochrome c and in the presence of atp/datp forms an apoptosome, leading to the recruitment and activation of the initiator caspase, caspase-9 .in particular, caspase-9 is recruited and activated by apaf-1 .casp9 and apaf-1 bind to each other via their respective nh2-terminal ced-3 homologous domains in the presence of cycs and datp, an event that leads to casp9 activation.

MAP3K7 (Mitogen-activated protein kinase kinase kinase 7) up-regulates the activity of MAP2K4 by phosphorylation.
  Evidence (PMID 9278437; Homo sapiens): Mitogen-activated protein kinase kinase 4 (mkk4)/stress-activated protein kinase/extracellular signal-regulated kinase (sek1), a dual-specificity kinase that phosphorylates and activates jnk, synergized with tak1 in activating jnk.Taken together, these results identify TAK1 as a regulator in the HPK1 --> TAK1 --> MKK4/SEK1 --> JNK kinase cascade and indicate the involvement of JNK in the TGF-beta signaling pathway.

MAP3K7 up-regulates the activity of IKK-complex (complex) by phosphorylation.
  Evidence (PMID 21232017; Homo sapiens): Tak1 become activated and then phosphorilates and activates ikk2 whic in turn now phosphorylates ikba, marking it for k48-ubiquitination and proteasomal degradation.
  Evidence (PMID 21133840; Homo sapiens): RIP-1 recruitment of MEKK-3 and transforming growth factor-beta (TGFbeta)-activated kinase (TAK1) subsequently activates the IKK (inhibitor of κB kinase) complex

MAP3K7 up-regulates IKK-complex (complex) by phosphorylation.
  Evidence (PMID 11460167; Homo sapiens): Tak1 kinase complex phosphorylates and activates ikk in a manner that depends on traf6 and ubc13-uev1a

MAP3K7 up-regulates the activity of NfKb-p65/p50 (complex) (indirect).
  Evidence (PMID 9480845; Homo sapiens): Overexpression of tak1 together with its activator protein, tak1 binding protein 1 (tab1), induced the nuclear translocation of nf-kappa b p50/p65 heterodimer accompanied by the degradation of i kappa b alpha and i kappa b beta, and the expression of kappa b-dependent reporter gene...[]...These Results suggest that tak1 induces nf-kappa b activation through a novel nik-independent signaling pathway

MAP3K7 up-regulates the activity of STING1 by phosphorylation at Ser355 (TSAVPSTsTMSQEPE).
  Evidence (PMID 37832545; in vitro): Activated TAK1 directly mediates STING phosphorylation on serine 355, which facilitates its interaction with STING ER exit protein (STEEP) and thereby promotes its oligomerization and translocation to the ERGIC for subsequent activation

MAP3K7 up-regulates the activity of MAP3K7 by phosphorylation at Ser192 (HMTNNKGsAAWMAPE), Thr178 (LKICDFGtACDIQTH), Thr184 (GTACDIQtHMTNNKG), Thr187 (CDIQTHMtNNKGSAA).
  Evidence (PMID 10702308; Homo sapiens): A mutant of TAK1 that lacks kinase activity is not phosphorylated either following IL-1 treatment or when coexpressed with TAB1, indicating that TAK1 phosphorylation is due to autophosphorylation. Furthermore, mutation to alanine of a conserved serine residue (Ser-192) in the activation loop between kinase domains VII and VIII abolishes both phosphorylation and activation of TAK1. These results suggest that IL-1 and ectopic expression of TAB1 both activate TAK1 via autophosphorylation of Ser-192.
  Evidence (PMID 20538596; in vitro): Analyses of phosphorylation site mutants of the activation segment indicate that autophosphorylation of Ser-192 precedes TAB1 phosphorylation and is followed by sequential phosphorylation of Thr-178, Thr-187, and finally Thr-184. Finally, we present a model for the chronological order of events governing TAB1-induced TAK1 autoactivation.

MAP3K7 up-regulates the activity of MAP2K6 by phosphorylation.
  Evidence (PMID 11460167; Homo sapiens): The activity of tak1 to phosphorylate mkk6, which activates the jnk-p38 kinase pathway, is directly regulated by k63-linked polyubiquitination
  Evidence (PMID 21902831; Homo sapiens): Tak1 can phosphorylate and activate map kinase kinase 3/6 (mkk3/6), and numerous studies have demonstrated a requirement for mkk3/6 activity in the initiation of myoblast differentiation, again in a p38-dependent manner.

MAP3K7 destabilizes NFKBIA (indirect).
  Evidence (PMID 9480845; Homo sapiens, HeLa cell): Overexpression of tak1 together with its activator protein, tak1 binding protein 1 (tab1), induced the nuclear translocation of nf-kappa b p50/p65 heterodimer accompanied by the degradation of i kappa b alpha and i kappa b beta, and the expression of kappa b-dependent reporter gene.

MAP3K7 up-regulates the activity of MAP2K3 by phosphorylation.
  Evidence (PMID 21902831; Homo sapiens, myoblast): TAK1 can phosphorylate and activate MAP kinase kinase 3/6 (MKK3/6), and numerous studies have demonstrated a requirement for MKK3/6 activity in the initiation of myoblast differentiation, again in a p38-dependent manner.
  Evidence (PMID 17299140; Mus musculus): Taken together, our data indicate that TAK1 and TAB1 play a pivotal role as upstream signal transducers activating the MKK3-p38 MAPK signaling cascade that leads to the induction of type I collagen expression by TGF-beta(1). In addition, our findings also suggest that TAK1 has a novel function in regulation of the steady-state protein levels of MKK3 and p38 MAPK.

MAP3K7 up-regulates the activity of MAP2K7 by phosphorylation.
  Evidence (PMID 21552290; Homo sapiens): TAK1 also phosphorylates and activates MKK6 and MKK7, leading to the activation of p38 and JNK kinase pathways, which may also contribute to disease pathogenesis (
  Evidence (PMID 17110930; Homo sapiens, HEK-293 cell): Upon TNFα stimulation, MEKK1, ASK1, and TAK1 phosphorylate and activate MKK7, which in turn activates JNK

PPP1R15A (Protein phosphatase 1 regulatory subunit 15A) up-regulates the activity of PPP1CC by binding.
  Evidence (PMID 27629041; Homo sapiens): Dephosphorylation of eIF2α is central to ISR signal termination to restore protein synthesis and normal cell functioning 15. It is mediated by protein phosphatase 1 (PP1) complex that recruits a PP1 catalytic subunit (PP1c) and one of the two regulatory subunits. In mammals, phosphatase activity is regulated by either PPP1R15A (also known as growth arrest and DNA damage‐inducible protein, GADD34), which is induced as part of the ISR. the GADD34–PP1 complex acts as an important negative feedback loop to restore protein synthesis once the ER stress has been resolved, and as such aids in cell survival

PPP1R15A up-regulates PPP1CC by binding.
  Evidence (PMID 14718519; Homo sapiens): We found smad7 interacts with growth arrest and dna damage protein, gadd34, a regulatory subunit of the protein phosphatase 1 (pp1) holoenzyme, which subsequently recruits catalytic subunit of pp1 (pp1c) to dephosphorylate tbetari.

PPP1R15A up-regulates PPP1CC by relocalization.
  Evidence (PMID 14718519; Homo sapiens): We found smad7 interacts with growth arrest and dna damage protein, gadd34, a regulatory subunit of the protein phosphatase 1 (pp1) holoenzyme, which subsequently recruits catalytic subunit of pp1 (pp1c) to dephosphorylate t?RI.

AGT (Angiotensinogen) up-regulates AGTR2 (indirect).
  Evidence (PMID 16597412; Homo sapiens, prostate gland cancer cell): Endothelin-1 (et-1) and angiotensin ii (angii), two potent vasoactive peptides involved in the regulation of cardiovascular homeostasis, also induce mitogenic and pro-angiogenic responses in vitro and in vivo. Both peptides are produced by cleavage of inactive precursors by metalloproteases (endothelin-converting enzyme and angiotensin-converting enzyme, respectively) and activate two subtypes of membrane receptors (eta-r and etb-r for et-1, at1r and at2r for angii) that all belong to the superfamily of g-protein coupled receptors.

AGT up-regulates AGTR1 by binding.
  Evidence (PMID 16597412; Homo sapiens, prostate gland cancer cell): Endothelin-1 (et-1) and angiotensin ii (angii), two potent vasoactive peptides involved in the regulation of cardiovascular homeostasis, also induce mitogenic and pro-angiogenic responses in vitro and in vivo. Both peptides are produced by cleavage of inactive precursors by metalloproteases (endothelin-converting enzyme and angiotensin-converting enzyme, respectively) and activate two subtypes of membrane receptors (eta-r and etb-r for et-1, at1r and at2r for angii) that all belong to the superfamily of g-protein coupled receptors.

AGT up-regulates the activity of REN by binding.
  Evidence (PMID 32201502; Homo sapiens): Renin is an aspartic protease that enzymatically cleaves its substrate angiotensinogen, which is produced by the liver, to form an inactive peptide: angiotensin (Ang)I or Ang (1–10).

AGT up-regulates the activity of AGTR1 by binding.
  Evidence (PMID 17346243; Rattus norvegicus, vascular smooth muscle cell): AT(1) receptor (AngII type-1 receptor), a G-protein-coupled receptor, mediates most of the physiological and pathophysiological actions of AngII, and this receptor is predominantly expressed in cardiovascular cells, such as VSMCs (vascular smooth muscle cells)

Angiotensin-1 (Angiotensinogen) up-regulates the activity of ACE2 by binding.
  Evidence (PMID 32201502; Homo sapiens): At first, ACE2 has been demonstrated to induce conversion of Ang I into Ang (1–7) by means of intermediate production of Ang (1–9), a fragment with unknown function.

Angiotensin-1 up-regulates the activity of ACE by binding.
  Evidence (PMID 32201502; Homo sapiens): Ang I is subsequently converted into the major RAS effector peptide Ang II or Ang (1–8), through activity of the zinc-dependent protease ACE, which hydrolyzes two amino acids from the carboxy terminus of Ang I

Angiotensin 1-7 (Angiotensinogen) down-regulates the activity of NfKb-p65/p50 (complex) (indirect).
  Evidence (PMID 24168260; Homo sapiens): We hypothesized that the ACE2/Ang-(1-7)/Mas axis protects against pulmonary fibrosis by inhibiting the MAPK/NF-κB pathway.In summary, our study demonstrate that exogenous Ang-(1-7) and ACE2 overexpression protect against BLM- or AngII-induced pulmonary fibrosis by down-regulating the MAPK/NF-κB pathway. However, constant infusion of Ang-(1-7) paradoxically initiates an inflammatory response in the lungs. The antifibrotic effects of Ang-(1-7) noted here make the heptapeptide a strong candidate for a therapeutic target in humans with pulmonary fibrosis.

Angiotensin 1-7 up-regulates the activity of MAS1 by binding.
  Evidence (PMID 23488800; Homo sapiens): Recent advances have improved our understanding of the renin-angiotensin system (RAS). These have included the recognition that angiotensin (Ang)-(1-7) is a biologically active product of the RAS cascade. The identification of the ACE homologue ACE2, which forms Ang-(1-7) from Ang II, and the GPCR Mas as an Ang-(1-7) receptor have provided the necessary biochemical and molecular background and tools to study the biological significance of Ang-(1-7).

IL1B (Interleukin-1 beta) increases the expression of IL6 by transcriptional regulation (indirect).
  Evidence (PMID 32446778; Homo sapiens; doi: 10.1016/j.cytogfr.2020.05.003): Interleukin-6 (IL-6) deserves a more extensive discussion in view of its involvement in the coronavirus-induced cytokine storm. The production of this cytokine is increased by IL-1β and tumor necrosis factor (TNF- α)

IL1B up-regulates Immune_response (phenotype) (indirect).
  Evidence (PMID 32283152; Homo sapiens): High levels of expression of IL-1B, IFN-γ, IP-10, and monocyte chemoattractant protein 1 (MCP-1) have been detected in patients with COVID-19. These inflammatory cytokines may activate the T-helper type 1 (Th1) cell response. Th1 activation is a key event in the activation of specific immunity.

RAF1 (RAF proto-oncogene serine/threonine-protein kinase) down-regulates BAD by phosphorylation at Ser75 (EIRSRHSsYPAGTED), Ser118 (GRELRRMsDEFVDSF).
  Evidence (PMID 15849194; Homo sapiens; Ser112 corresponds to EIRSRHSsYPAGTED): Raf-1 protects cells from apoptosis, independently of its signals to MEK and ERK, by translocating to the mitochondria where it binds Bcl-2 and displaces BAD Upon phosphorylation by Pak1, Raf-1 translocates to mitochondria and phosphorylates BAD at Ser-112.
  Evidence (PMID 17535812; Homo sapiens): The activation of several major anti-apoptotic signaling pathways correlates with an increase in the phosphorylation of bad on ser-112, ser-136, and ser-155. These phosphorylation events result in bad inactivation through sequestration by 14-3-3 proteins

RAF1 up-regulates the activity of MEK1/2 (protein family) by phosphorylation.
  Evidence (PMID 11018021; Homo sapiens, ovary): The best characterized Raf substrates are MEK1 and MEK2. The activation of MEK1/2 by Raf is required to mediate many of the cellular responses to Raf activation, suggesting that MEK1/2 are the dominant Raf effector proteins.

RAF1 up-regulates MEK1/2 (protein family) by phosphorylation.
  Evidence (PMID 11018021; Homo sapiens; Catalyzes the concomitant phosphorylation of a threonine and a tyrosine residue in a Thr-Glu-Tyr sequence located in MAP kinases.): The best characterized Raf substrates are MEK1 and MEK2. The activation of MEK1/2 by Raf is required to mediate many of the cellular responses to Raf activation, suggesting that MEK1/2 are the dominant Raf effector proteins.

RAF1 acts, with unknown effect, on RAF1 by phosphorylation at Thr268 (PNVHMVStTLPVDSR).
  Evidence (PMID 8349614; in vitro): Furthermore, we find that Thr268 is the predominant Raf-1 residue phosphorylated in in vitro autokinase assays.

RAF1 up-regulates the activity of RAF1 by phosphorylation at Ser621 (PKINRSAsEPSLHRA).
  Evidence (PMID 19595761; Chlorocebus aethiops): We show that phosphorylation of s621 turns over rapidly and is enriched in the activated pool of endogenous raf-1. The phosphorylation on this site can be mediated by raf-1 itself but also by other kinase(s)

SERPINE1 (Plasminogen activator inhibitor 1) up-regulates Fibrosis (phenotype) (indirect).
  Evidence (PMID 29474926; Homo sapiens): Plasminogen activator inhibitor-1 (PAI-1) formed in the injured alveolar epithelium also contributes to pulmonary fibrosis in a manner that involves vitronectin binding.

EIF2S1 (Eukaryotic translation initiation factor 2 subunit 1) increases the expression of ATF4 by transcriptional regulation (indirect).
  Evidence (PMID 24714526; Homo sapiens): Reduction of globin inclusions and induction of ATF4 and HbF by the HRI-eIF2αP signaling provide strong bases for targeting this pathway for novel pharmaceutical therapy of hemoglobinopathy.

EIF2S1 down-regulates the quantity of ATF4 by transcriptional regulation.
  Evidence (PMID 27629041; Homo sapiens): ER stress, viral infection, and other cellular stress signals activate PERK, PKR, HRI, and GCN2 kinases that converge on phosphorylation of eIF2alpha, the core of ISR. This leads to global attenuation of Cap dependent translation while concomitantly initiates the preferential translation of ISR specific mRNAs, such as ATF4. ATF4 is the main effector of the ISR. eIF2alpha phosphorylation causes a reduction in global protein synthesis while allowing the translation of selected genes including activating transcription factor 4 (ATF4), aiding cell survival and recovery

EIF2S1 up-regulates Protein_synthesis (phenotype) (indirect).
  Evidence (PMID 31226023; Homo sapiens): Activated PERK phosphorylates the α subunit of eukaryotic initiation factor 2 (eIF2α), which inhibits the conversion of inactive GDP-bound eIF2α back to the active GTP-bound form, thereby suppressing translation initiation.The resulting global attenuation of protein synthesis reduces the ER protein influx and allows the ER to reprogram for preferential expression of UPR genes.
  Evidence (PMID 11381086; Homo sapiens): Translation initiation is inhibited in cells exposed to different stressful conditions. The phosphorylation of the α subunit of eukaryotic translation initiation factor 2 (eIF2α) plays an important role in this stereotyped response, and is mediated by distinct kinases that are activated by specific stress signals. When phosphorylated on serine 51, eIF2α binds to and inhibits the guanine nucleotide exchange factor, eIF2B. The latter is required for the formation of the eukaryotic translational preinitiation complexes, and its sequestration in an inactive complex with phosphorylated eIF2α inhibits the initiation step of protein synthesis.

PARP1 (Poly [ADP-ribose] polymerase 1) down-regulates Apoptosis (phenotype) (indirect).
  Evidence (PMID 11907276; Mus musculus): Caspase-3 cleaves parp-1. During cd95-mediated apoptosis proteolytic inactivation of parp-1 by caspases prevents atp depletion and thereby ensures the execution of the apoptotic process

S (Spike glycoprotein, Severe acute respiratory syndrome coronavirus 2) down-regulates the activity of ACE2 by binding.
  Evidence (PMID 32125455; Homo sapiens): SARS-CoV and likely SARS-CoV-2 lead to downregulation of the ACE2 receptor, but not ACE, through binding of the spike protein with ACE2. This leads to viral entry and replication, as well as severe lung injury.

BCL2 (Apoptosis regulator Bcl-2) down-regulates Apoptosis (phenotype) (indirect).
  Evidence (PMID 1286168; Homo sapiens): Bcl-2 functions to inhibit apoptosis in a variety of in vitro and in vivo experiments, suggesting interference with a central mechanism of apoptosis

BCL2 down-regulates the activity of CYCS (indirect).
  Evidence (PMID 12624108; Homo sapiens, HeLa cell): Bcl-2 blocked the release of mitochondrial cytochrome c

BCL2 down-regulates the activity of BAX by binding.
  Evidence (PMID 8183370; Homo sapiens, B-lymphocyte, lymphoma cell): Bcl-2 has the unique oncogenic role of extending cell survival by inhibiting a variety of apoptotic deaths. Bcl-2 exerts its action through heterodimerization with bax.

HSPA5 (Endoplasmic reticulum chaperone BiP) down-regulates the activity of ERN1 by binding.
  Evidence (PMID 31226023; Homo sapiens): Besides being activated like PERK via dissociation of GRP78, IRE1 is also activated by direct binding of the unfolded protein to its N-terminal luminal domain

HSPA5 down-regulates the activity of ATF6 by binding.
  Evidence (PMID 31226023; Homo sapiens): Similar to PERK and IRE1, ATF6 is activated by ER stress-induced dissociation from GRP78

HSPA5 down-regulates the activity of EIF2AK3 by binding.
  Evidence (PMID 31226023; Homo sapiens): In the stressed ER, protein chaperone GRP78 binds to unfolded proteins and dissociates from the luminal domain of PERK, leading to oligomerization and activation of PERK by autophosphorylation.

PABPC1 (Polyadenylate-binding protein 1) up-regulates the activity of EIF4E by binding.
  Evidence (PMID 30209168; Homo sapiens): The binding of PABP to mRNA poly(A) tails is followed by interactions with eukaryotic initiation factor (eIF4G) and other translation factors, including eIF4E, to constitute a translation initiation complex, which mediates cellular mRNA circularization and enhances cap-dependent translation by facilitating ribosome recycling

CCL2 (C-C motif chemokine 2) up-regulates Immune_response (phenotype) (indirect).
  Evidence (PMID 32283152; Homo sapiens): High levels of expression of IL-1B, IFN-γ, IP-10, and monocyte chemoattractant protein 1 (MCP-1) have been detected in patients with COVID-19. These inflammatory cytokines may activate the T-helper type 1 (Th1) cell response. Th1 activation is a key event in the activation of specific immunity.

CCL2 up-regulates Inflammation (phenotype) (indirect).
  Evidence (PMID 32446778; Homo sapiens): In this scenario,the release by immune effector cells of large amounts of pro-in-flammatory cytokines (IFNα, IFNγ, IL-1β, IL-6, IL-12, IL-18, IL-33,TNFα, TGFβ) and chemokines (CXCL10, CXCL8, CXCL9, CCL2, CCL3,CCL5) precipitates and sustains the aberrant systemic inflammatory response.

ATF2 (Cyclic AMP-dependent transcription factor ATF-2) up-regulates IL6 by transcriptional regulation (indirect).
  Evidence (PMID 20086235; Homo sapiens, macrophage): JNK phosphorylates proteins that are part of AP-1, in particular c-Jun and activating transcription factor 2 (ATF-2). With dominant-negative mutants, antisense RNA, inhibitors, and genetic ablation, it has been shown that JNK and c-Jun play a major role in IL-1–induced expression of genes encoding IL-6 and IL-8 and other IL-1–responsive genes

ATF2 up-regulates Proliferation (phenotype) (indirect).
  Evidence (PMID 22685333): ATF2 contributes to global transcription and the DNA damage response, in addition to specific transcriptional activities that are related to cell development, proliferation and death.

CREB1 (Cyclic AMP-responsive element-binding protein 1) increases the expression of BCL2L1 by transcriptional regulation (indirect).
  Evidence (PMID 16205321; Homo sapiens): The results showed that the nuclear pkcalpha was significantly decreased in the liver during sepsis, which was accompanied by decreases in phospho-creb content, dna-binding activity of creb, and bcl-xl expression.

CREB1 increases the expression of BCL2 by transcriptional regulation (indirect).
  Evidence (PMID 8816467; Homo sapiens, B-lymphocyte, RAMOS cell): Induction of bcl-2 expression by phosphorylated CREB proteins during B-cell activation and rescue from apoptosis
  Evidence (PMID 10753867; Rattus norvegicus, PC-12 cell): Creb activity by akt signaling leads to increased bcl-2 promoter activity and cell survival.

Genes: 3a, 3b, 6, 7a, 7b, 8a, 8b, 9b, ACE, ACE2, AGT, AGTR1, AGTR2, AKT1, AKT2, AKT3, AP2A2, AP2B1, AP2M1, AP2S1, APAF1, ATF2, ATF4, ATF6, BAD, BAX, BCL2, BCL2L1, BCL2L11, BID, CASP1, CASP3, CASP6, CASP8, CASP9, CCL2, CHUK, CLTA, CLTB, CLTC, CLTCL1, CREB1, CSNK2A1, CTSB, CTSL, CYCS, DDIT3, DDX1, DDX21, E, EGF, EGFR, EIF2AK2, EIF2AK3, EIF2S1, EIF4E, EIF4EBP1, EP300, ERN1, FADD, FAS, FASLG, FLNA, FOS, G3BP1, G3BP2, GRB2, HSPA5, IFIH1, IFITM1, IFITM2, IFITM3, IFITM5, IFNA1, IFNA10, IFNA14, IFNA16, IFNA17, IFNA2, IFNA21, IFNA4, IFNA5, IFNA6, IFNA7, IFNA8, IFNAR1, IFNAR2, IFNB1, IFNK, IFNW1, IKBKB, IKBKE, IKBKG, IL18, IL1B, IL6, IRF3, IRF9, JAK1, JUN, KRAS, LARP4B, M, MAP2K1, MAP2K2, MAP2K3, MAP2K4, MAP2K6, MAP2K7, MAP3K1, MAP3K7, MAPK1, MAPK10, MAPK11, MAPK12, MAPK13, MAPK14, MAPK3, MAPK8, MAPK9, MAS1, MAVS, MCL1, MYD88, N, NFKB1, NFKBIA, NLRP3, ORF4b, PABPC1, PARP1, PI4KB, PIK3CA, PIK3R1, PPP1CC, PPP1R15A, PPP2CA, PRKACA, PYCARD, RACK1, RAF1, RELA, REN, RIGI, RIPK1, S, SACM1L, SDCBP, SERPINE1, SMAD3, SMAD4, SMAD7, SOS1, STAT1, STAT2, STING1, TBK1, TGFB1, TGFB2, TGFB3, TGFBR1, TGFBR2, TICAM1, TLR1, TLR10, TLR2, TLR3, TLR4, TLR5, TLR6, TLR7, TLR8, TLR9, TMPRSS2, TNF, TNFRSF1A, TRADD, TRAF3, TRAF6, TYK2, XBP1, rep